KEGG pathway of the cell cycle
Neural Latent Filtering for Gene Discovery in Breast Cancer Subtypes☆. Danilo Menegatti, et al. Biotechnol Rep (Amst). 2026 Mar;49(NA). PMC12814072, F7

KEGG pathway of the cell cycle. The figure shows the cell cycle regulatory network, highlighting CHEK1’s role in DNA damage control and E2F1-3’s role in G1 to S phase progression

Possible Homo sapiens genes, matched automatically to the figure's text: ATRX, NIPBL, SMC3, RAD21, MAU2, STAG2, STAG1, WAPL, MAL, SMAD2, SMAD3, SMAD4, MDM2, SKP2, TRIP13, KNL1, BUB3, PCNA, CDK2, CDK7, CDC25A, TICRR, MTBP, CDC45, CDC6, CDC7, DBF4, APC
Possible Mus musculus genes, matched automatically to the figure's text: Atrx, Nipbl, Smc3, Rad21, Mau2, Stag2, Stag1, Wapl, Mal, Smad2, Smad3, Smad4, Mdm2, Skp2, Trip13, Knl1, Bub3, Pcna, Cdk2, Cdk7, Cdc25a, Ticrr, Mtbp, Cdc45, Cdc6, cy, Cdc7, Dbf4, Apc
